Reaction class: C1a-C2a:*-*:C2c-C2y; C1b-C1x:C2b+*-*+C1z:C1b-C1x; C1b-C1x:C2b+*-*+C1z:C1b-C1x; C1z-C1z:O2x+*-*+C1y:C1a+C1a+C1y-C1a+C1a+C1y; C2b-C1x:C1b+*-*+C1y:C2c-C1z; C2b-C1y:*-C1z:C1b+C2c-C1b+C2y; C2b-C1y:C1b+*+*-*+C1x+C2y:C2c-C1z; C2b-C2y:*-C1y:C1b+C2c-C1b+C2y; C2c-C1z:*-C1x:C1a+C1a+C2b-C1a+C1a+C1x; C2c-C1z:*-C1x:C1a+C1b+C2b-C1a+C1x+C1y; O2x-O1a:C1z-*:C1y-C1y
KEGG reaction class RC02710 (atom-type changes at the reaction centre, the different atoms and the matched atoms)

[Substrate-product pairs]
- (S)-2,3-Epoxysqualene / Achilleol B

[Reactions]
- (S)-2,3-Epoxysqualene <=> Achilleol B (R09908)
